STX1B: pathway-derived functional interactions
Reactome functional interaction network. Organism: Homo sapiens.

- STX1B is functionally linked, without direction, to [same complex, shared input] LGI3.